Category: cytoskeleton
Organism: Homo sapiens
Source: LOCATE, location

Members (179):
1. AAK1, ABLIM1, ABRA, ACTL7B, ACTL9, ACTN1, ACTR10, ACTR3B, ACTR6, ACTRT2, AIF1L, AKAP12, APBB1IP, ARC, ARHGAP24, ARHGAP8, ARHGEF2, ARL8B, ARPC4, ARPC5, BFSP1, BFSP2, BICD2, BIRC5, C19orf47, C1orf220, CABP1, CAMK2B, CAPZA2, CAPZA3, CAPZB, CCDC6, CCDC88A, CCIN, CCNA1, CCNB2, CDC42EP3, CDC42SE1, CLIP1, CRYBG1, CSNK1A1, CSNK1D, CSRP3, CTTN, CTTNBP2NL, DBN1, DGKA, DNM1, DNM2, DSG2
2. DYNC1LI1, EIF6, ENAH, ENKD1, EPB41, EPB41L1, FARP2, FGD4, FHDC1, FHL2, FILIP1, FLII, FLNA, FRMD5, FRMPD2, GABARAP, GAS2L1, GPHN, HAUS1, IGF2BP2, IGSF1, KALRN, KEAP1, KIF17, KIF18A, KIF23, KIF24, KIF2C, KLHL17, KLHL18, KLHL20, KLHL41, KRT72, KRTAP4-1, KRTAP4-5, KRTAP5-4, LIMA1, LIMCH1, LMOD3, LYST, MAP2, MAP4, MAP6, MAPRE2, MAPRE3, MAPT, MARK2, MARK4, MAST1, MICAL3
3. MICU2, MKLN1, MTSS1, MYL6, MYLIP, MYPN, NCK2, NEBL, NOS3, NPHS2, NUSAP1, OSTF1, PCM1, PDE4D, PDLIM2, PDLIM5, PDLIM7, PLEC, PLEKHN1, PNPLA8, PPP1CA, PPP1R9A, PPP2R2C, PRC1, PTK2B, PTPN14, RAE1, RAVER1, RDX, RHOF, ROR1, ROR2, SEPTIN3, SEPTIN4, SEPTIN7, SGCZ, SH3KBP1, SHANK2, SIPA1, SNTG1, SORBS1, SPAG5, SPAG6, SPAST, SPATA7, SPATS2L, SPEF1, SPIRE1, SSH1, SSH2
4. STRBP, SVIL, SYNE1, SYNE3, SYNPO, SYNPO2, TBCA, TCIRG1, TEKT1, TEKT5, TEX35, TGFB1I1, THAP6, TPM2, TPM4, TPPP, TPT1, TPX2, TRADD, TUBA8, VAPA, VASP, VCL, VILL, VIM, WDR44, WIPF1, WIPF2, ZSCAN21